Relations of Homo sapiens CSGALNACT2 in Recon X, through Pathway Commons
Pathway Commons derived these pairs by rule from the database's reactions. Any PMIDs belong to those reactions, and may not test the pair.

CSGALNACT2 catalyses a step that follows the step catalysed by B3GAT2 [PMID 9506957, 10783264, 11788602, 12163485, 12446672, 12512856 and 1 more]; B3GAT3 [PMID 9506957, 10783264, 11788602, 12163485, 12446672, 12512856 and 1 more]; CHPF [PMID 11514575, 11788602, 12145278, 12163485, 12446672, 12512856 and 3 more]; CHPF2 [PMID 11514575, 11788602, 12145278, 12163485, 12446672, 12512856 and 3 more]; CHSY1 [PMID 11514575, 11788602, 12145278, 12163485, 12446672, 12512856 and 3 more]; CHSY3 [PMID 11514575, 11788602, 12145278, 12163485, 12446672, 12512856 and 3 more]; SLC35A2 [PMID 8889805, 9010752, 9399569, 9562625, 11784306, 11788602 and 3 more]; SLC35D2 [PMID 11514575, 11788602, 12163485, 12446672, 12512856, 12716890 and 4 more].
CSGALNACT2 catalyses a step that precedes the step catalysed by CHST11 [PMID 1147079, 10722746, 10781601, 11056388, 11514575, 11788602 and 8 more]; CHST12 [PMID 1147079, 10722746, 10781601, 11056388, 11514575, 11788602 and 8 more]; CHST13 [PMID 1147079, 10722746, 10781601, 11056388, 11514575, 11788602 and 8 more]; CHST14 [PMID 1147079, 10722746, 10781601, 11056388, 11514575, 11788602 and 8 more]; CHST3 [PMID 8991509, 9714738, 9883891, 10781596, 10913333, 10956661 and 8 more]; CHST7 [PMID 8991509, 9714738, 9883891, 10781596, 10913333, 10956661 and 8 more]; ENTPD4 [PMID 9556635, 10393803, 10858452, 11514575, 11788602, 12163485 and 5 more].
CSGALNACT2 controls consumption of UDP-N-acetyl-D-galactosamine(2-) [PMID 11788602, 12163485, 12446672, 12512856]; UDP-N-acetyl-alpha-D-glucosamine(2-) [PMID 11514575, 11788602, 12163485, 12446672, 12512856, 12716890 and 2 more]; chondroitin sulfate E (GalNAc4,6diS-GlcA), precursor 3 [PMID 11514575, 11788602, 12163485, 12446672, 12512856, 12716890 and 2 more].
CSGALNACT2 controls production of UDP(3-) [PMID 11514575, 11788602, 12163485, 12446672, 12512856, 12716890 and 2 more].